# hsa-miR-222-3p

Organism: Homo sapiens
Source: DIANA-TarBase

Experimentally supported targets (148):
- ALDH1A1 (aldehyde dehydrogenase 1 family member A1)
- ALPK3 (alpha kinase 3)
- ANKRD12 (ankyrin repeat domain 12)
- ANP32B (acidic nuclear phosphoprotein 32 family member B)
- ANXA1 (annexin A1)
- APLP2 (amyloid beta precursor like protein 2)
- ARF1 (ARF GTPase 1)
- ATOSA (atos homolog A)
- BCL2L11 (BCL2 like 11)
- BIRC3 (baculoviral IAP repeat containing 3)
- BMPR2 (bone morphogenetic protein receptor type 2)
- CANX (calnexin)
- CASP3 (caspase 3)
- CCDC47 (coiled-coil domain containing 47)
- CCN1 (cellular communication network factor 1)
- CCSER1 (coiled-coil serine rich protein 1)
- CCT5 (chaperonin containing TCP1 subunit 5)
- CDK1 (cyclin dependent kinase 1)
- CDK6 (cyclin dependent kinase 6)
- CDKN1B (cyclin dependent kinase inhibitor 1B)
- CDS2 (CDP-diacylglycerol synthase 2)
- CEBPD (CCAAT enhancer binding protein delta)
- CEP170 (centrosomal protein 170)
- CEP250 (centrosomal protein 250)
- CHSY1 (chondroitin sulfate synthase 1)
- CLCN3 (Cl-/H+ antiporter 3)
- CLDN11 (claudin 11)
- CLIC4 (CLIC family member 4)
- CNNM4 (cyclin and CBS domain divalent metal cation transport mediator 4)
- CSNK1G1 (casein kinase 1 gamma 1)
- CSNK2A1 (casein kinase 2 alpha 1)
- CUL3 (cullin 3)
- CYP1B1 (cytochrome P450 family 1 subfamily B member 1)
- DAZAP1 (DAZ associated protein 1)
- DHX8 (DEAH-box helicase 8)
- DPP8 (dipeptidyl peptidase 8)
- DST (dystonin)
- DYRK1A (dual specificity tyrosine phosphorylation regulated kinase 1A)
- EIF1 (eukaryotic translation initiation factor 1)
- EIF4G3 (eukaryotic translation initiation factor 4 gamma 3)
- ELF1 (E74 like ETS transcription factor 1)
- ENSG00000184779
- ERCC4 (ERCC excision repair 4, endonuclease catalytic subunit)
- ESF1 (ESF1 nucleolar pre-rRNA processing protein)
- ETS1 (ETS proto-oncogene 1, transcription factor)
- FAF2 (Fas associated factor family member 2)
- FAM168B (family with sequence similarity 168 member B)
- FAM222B (family with sequence similarity 222 member B)
- FAT1 (FAT atypical cadherin 1)
- FBXO3 (F-box protein 3)
- FOS (Fos proto-oncogene, AP-1 transcription factor subunit)
- FRK (fyn related Src family tyrosine kinase)
- GALNT3 (polypeptide N-acetylgalactosaminyltransferase 3)
- GANAB (glucosidase II alpha subunit)
- GNAI2 (G protein subunit alpha i2)
- GTF2H1 (general transcription factor IIH subunit 1)
- H1-10 (H1.10 linker histone)
- HECTD2 (HECT domain E3 ubiquitin protein ligase 2)
- HEG1 (heart development protein with EGF like domains 1)
- HIPK1 (homeodomain interacting protein kinase 1)
- HMGCS1 (3-hydroxy-3-methylglutaryl-CoA synthase 1)
- HOOK3 (hook microtubule tethering protein 3)
- HSPA14 (heat shock protein family A (Hsp70) member 14)
- HUWE1 (HECT, UBA and WWE domain containing E3 ubiquitin protein ligase 1)
- HYCC2 (hyccin PI4KA lipid kinase complex subunit 2)
- ICAM1 (intercellular adhesion molecule 1)
- IRS4 (insulin receptor substrate 4)
- JAK3 (Janus kinase 3)
- MAP3K4 (mitogen-activated protein kinase kinase kinase 4)
- MIDN (midnolin)
- MINK1 (misshapen like kinase 1)
- MME (membrane metalloendopeptidase)
- MORF4L1 (mortality factor 4 like 1)
- MTA2 (metastasis associated 1 family member 2)
- MTRFR (mitochondrial translation release factor in rescue)
- MYLIP (myosin regulatory light chain interacting protein)
- NCAPD2 (non-SMC condensin I complex subunit D2)
- NFATC3 (nuclear factor of activated T cells 3)
- NUF2 (NUF2 component of NDC80 kinetochore complex)
- NUP43 (nucleoporin 43)
- OSTM1 (osteoclastogenesis associated transmembrane protein 1)
- PABPC1 (poly(A) binding protein cytoplasmic 1)
- PABPC3 (poly(A) binding protein cytoplasmic 3)
- PAIP2 (poly(A) binding protein interacting protein 2)
- PER2 (period circadian regulator 2)
- PFAS (phosphoribosylformylglycinamidine synthase)
- PHACTR4 (phosphatase and actin regulator 4)
- PKP2 (plakophilin 2)
- PMP22 (peripheral myelin protein 22)
- POFUT1 (protein O-fucosyltransferase 1)
- POLD2 (DNA polymerase delta 2, accessory subunit)
- PPP2R2A (protein phosphatase 2 regulatory subunit Balpha)
- PPP4R2 (protein phosphatase 4 regulatory subunit 2)
- PTBP3 (polypyrimidine tract binding protein 3)
- PTPRM (protein tyrosine phosphatase receptor type M)
- QARS1 (glutaminyl-tRNA synthetase 1)
- RAB1A (RAB1A, member RAS oncogene family)
- RAPH1 (Ras association (RalGDS/AF-6) and pleckstrin homology domains 1)
- RBBP7 (RB binding protein 7, chromatin remodeling factor)
- RBM17 (RNA binding motif protein 17)
- RCSD1 (RCSD domain containing 1)
- RELT (RELT TNF receptor)
- RETREG3 (reticulophagy regulator family member 3)
- RFX7 (regulatory factor X7)
- RNF19A (ring finger protein 19A, RBR E3 ubiquitin protein ligase)
- RNF24 (ring finger protein 24)
- RNF4 (ring finger protein 4)
- RREB1 (ras responsive element binding protein 1)
- SDCBP (syndecan binding protein)
- SEC24B (SEC24 homolog B, COPII component)
- SECISBP2L (SECIS binding protein 2 like)
- SEMA6D (semaphorin 6D)
- SERTAD4 (SERTA domain containing 4)
- SLAMF6 (SLAM family member 6)
- SLC20A1 (solute carrier family 20 member 1)
- SLC35F6 (solute carrier family 35 member F6)
- SLC39A6 (solute carrier family 39 member 6)
- SLC40A1 (solute carrier family 40 member 1)
- SLF2 (SMC5/6 complex localization factor 2)
- SNRPD1 (small nuclear ribonucleoprotein D1 polypeptide)
- SSR3 (signal sequence receptor subunit 3)
- STAMBP (STAM binding protein)
- STC1 (stanniocalcin 1)
- STK39 (serine/threonine kinase 39)
- TAOK1 (TAO kinase 1)
- TEX10 (testis expressed 10)
- THBS1 (thrombospondin 1)
- TIAM2 (TIAM Rac1 associated GEF 2)
- TMOD3 (tropomodulin 3)
- TPCN1 (two pore segment channel 1)
- TRAM1 (translocation associated membrane protein 1)
- TRIM32 (tripartite motif containing 32)
- TRIM33 (tripartite motif containing 33)
- UBE4A (ubiquitination factor E4A)
- UBR4 (ubiquitin protein ligase E3 component n-recognin 4)
- UGCG (UDP-glucose ceramide glucosyltransferase)
- USP15 (ubiquitin specific peptidase 15)
- VAPB (VAMP associated protein B and C)
- VEZF1 (vascular endothelial zinc finger 1)
- YOD1 (YOD1 deubiquitinase)
- YWHAG (tyrosine 3-monooxygenase/tryptophan 5-monooxygenase activation protein gamma)
- ZBTB35 (zinc finger and BTB domain containing 35)
- ZC3H11A (zinc finger CCCH-type containing 11A)
- ZC3H15 (zinc finger CCCH-type containing 15)
- ZCCHC14 (zinc finger CCHC-type containing 14)
- ZFP36L2 (ZFP36 like 2 zinc finger CCCH-type)
- ZNF460 (zinc finger protein 460)
- ZNF76 (zinc finger protein 76)
